MNXR163059: Metabolism (Formation/Degradation) of TrpGlutyr

Reaction: L-glutamate + L-tryptophan + L-tyrosine = Tryptophanyl-Glutamyl-Tyrosine + 2 H2O
Mass and charge balanced.
Compounds:
- L-glutamate (MNXM741173; chebi:29985), C5H8NO4, charge -1, SMILES [NH3+][C@@H](CCC(=O)[O-])C(=O)[O-]
- L-tryptophan (MNXM741553; chebi:57912), C11H12N2O2, charge 0, SMILES [NH3+][C@@H](CC1=CNC2=C1C=CC=C2)C(=O)[O-]
- L-tyrosine (MNXM76; chebi:58315), C9H11NO3, charge 0, SMILES [NH3+][C@@H](CC1=CC=C(O)C=C1)C(=O)[O-]
- Tryptophanyl-Glutamyl-Tyrosine (MNXM744932; biggM:trpglutyr), C25H27N4O7, charge -1, SMILES N[C@H](CC1=CNC2=C1C=CC=C2)C(=O)N[C@@H](CCC(=O)[O-])C(=O)N[C@H](CC1=CC=C(O)C=C1)C(=O)O
- H2O (WATER; mnx:WATER), H2O, charge 0, SMILES [H]O[H]

The same reaction in each source database:
- BiGG TRPGLUTYRr (Metabolism (Formation/Degradation) of TrpGlutyr): L-Glutamate + L-Tryptophan + L-Tyrosine = 2 H2O H2O + Tryptophanyl-Glutamyl-Tyrosine
